a long-chain 2-methyl fatty acyl-CoA (cpd44156) in ModelSEED biochemistry

formula C35H57N7O17P3RS, charge -4; SMILES *CCCCCCCCCCCC(C)C(=O)SCCNC(=O)CCNC(=O)[C@H](O)C(C)(C)COP(=O)([O-])OP(=O)([O-])OC[C@H]1O[C@@H](n2cnc3c(N)ncnc32)[C@H](O)[C@@H]1OP(=O)([O-])[O-]

MetaCyc Long-Chain-2-Me-Fatty-Acyl-CoA

Consumed in:
- Propionyl-CoA + a long-chain 2-methyl fatty acyl-CoA <=> CoA + a long-chain 2-methyl-3-oxoacyl-CoA (rxn57176)
- ETF-Oxidized + a long-chain 2-methyl fatty acyl-CoA <=> ETF-Reduced + a long-chain (2E)-2-methyl-2-enoyl-CoA (rxn59835)